#; pst

Organism: Bacillus subtilis 168
Source: DBTBS 4.1

Genes; Synonyms; Direction; Genome position; function, COG ID and conserved groups, where given
pstS; yzmB; -; 2580715..2581617; COG0226P; pstS-STR x0764-BAC
pstC; yzmC; -; 2579717..2580646; COG0573P; pstC-BAC x1206-BAC
pstA; yzmD; -; 2578833..2579717; COG0581P; pstBA-LAB
pstBA; yzmE; -; 2578003..2578812; COG1117P; pstBA-BAC
pstBB; yzmF; -; 2577210..2577992; COG1117P; pstBA-BAC
Operon evidence: Northern blotting (4.4 kb transcript)
Reference: Allenby NE, et al. (2004)
Comments: mRNA produced by this operon is rapidly degraded, except for pstS
Binding factor
Regulation; Location; Absolute position; Binding seq.(cis-element); Experimental evidence
PhoP; Positive; -66:-15; 2581674..2581724; CACTGATTTACAAAACCTTAACATTCGGTTCAAACCCTTTTTACATAGAAC
Liu W, et al. (1998): DP GS FT Qi Y, at al. (1997): PE RG Allenby NE, et al. (2005): DB AR
SigA; Promoter; -43:+7; 2581652..2581701; TTCGGTTCAAACCCTTTTTACATAGAACCTTTACTCTATACGTGTAGGAC
Qi Y, at al. (1997): PE RG
Terminator sequence; Absolute position; Position from stop codon; Free energy [kcal/mol]
Downstream of
AAAAACAGGCTGAGTCAGCCTGTTTTTTTATCGTGTT >>>>>>> <<<<<<<
pstBB
